Colestipol Drug Metabolism Action Pathway (SMP0142833, PW144501)

Organism: Homo sapiens
Category: Drug Action

Compounds and other labels in the diagram:
Colestipol